A KEGG ortholog group

Pathways
  Viral genome structure (map03230)
  Virion - Hepatitis viruses (map03272)
  Hepatitis C (map05160)

Functional classification
  KEGG Orthology (KO) > Brite Hierarchies > Viral protein families > Viral proteins
  Viral proteins > +ssRNA viruses > Hepatitis C virus (Hepacivirus C)
  Virus entry [br03220.html] > Viral entry protein - human receptor protein interactions
  Virus entry [br03220.html] > Viral entry protein - non-protein receptor interactions

This ortholog is Hepatitis C virus envelope glycoprotein E2.
KEGG ortholog K22272

References
  Rodriguez-Rodriguez M et al. Fusogenic properties of the Ectodomain of HCV E2 envelope protein. Biochim Biophys Acta Biomembr 1860:728-736 (2018) doi:10.1016/j.bbamem.2017.12.017
  Scheel TK and Rice CM. Understanding the hepatitis C virus life cycle paves the way for highly effective therapies. Nat Med 19:837-49 (2013) doi:10.1038/nm.3248
